CzrA regulon
Staphylococcus aureus subsp. aureus N315, RegPrecise 3

Biological process: Zinc resistance
Effector: Zinc ion, (Zn2+)
Regulator family: ArsR
Regulator locus tag: SA1947
Regulog: CzrA - Staphylococcaceae
Regulator type: Transcription factor
Regulation mode: repressor
Size: 2 genes in 1 operons
Method: comparative genomics reconstruction; positions are relative to the first gene's start codon

Regulated operons:
Operon czrA-czrB
  Site: AATATATGAACAAATATTCATATGAA at -40 (score 7.3)
  czrA (SA1947): zinc resistance repressor
  czrB (SA1948): zinc resistance efflux pump
